# UDP-2-acetamido-4-amino-2,4,6-trideoxy-D-galactose
KEGG compound C22575
Also called: UDP-2-acetamido-4-amino-2,4,6-trideoxy-alpha-D-galactose; UDP-AATGal; UDP-D-FucNAc4N

Properties
* Formula: C17H28N4O15P2
* Exact mass: 590.1026
* Mol weight: 590.37

Reactions
* UDP-2-acetamido-4-dehydro-2,6-dideoxyglucose <=> UDP-2-acetamido-4-amino-2,4,6-trideoxy-D-galactose (R13087)
* ATP + UDP-2-acetamido-4-amino-2,4,6-trideoxy-D-galactose + 2-Oxoglutarate <=> ADP + Orthophosphate + UDP-yelosamine (R13401, EC 6.3.2.65)
* UDP-2-acetamido-4-dehydro-2,6-dideoxyglucose + L-Glutamate <=> UDP-2-acetamido-4-amino-2,4,6-trideoxy-D-galactose + 2-Oxoglutarate (R13442, EC 2.6.1.-)

Pathways
* O-Antigen nucleotide sugar biosynthesis (map00541)
* Metabolic pathways (map01100)
* Biosynthesis of nucleotide sugars (map01250)

Modules
* UDP-yelosamine biosynthesis, UDP-GlcNAc => UDP-yelosamine (M01033)
* UDP-D-FucNAc4N biosynthesis, UDP-GlcNAc => UDP-D-FucNAc4N (M01037)

Classification
* Nucleotide sugars [br08020.html] > Monosaccharides vs nucleotides

Comment
* Same as: G13194

Cross-references
* PubChem: 497619934
